An enzyme

Name of this enzyme: Transferred to 3.4.13.18
EC 3.4.13.15
Class: Hydrolases > Acting on peptide bonds (peptidases) > Dipeptidases

Comment
Transferred entry: N2-beta-alanylarginine dipeptidase. Now EC 3.4.13.18, cytosol nonspecific dipeptidase

History
EC 3.4.13.15 created 1989, deleted 1992
